# regulating synaptic membrane exocytosis protein 2
KEGG ortholog K15297
Symbol: RIMS2, RIM2

[Pathways]
- Insulin secretion (map04911)

[Diseases]
- Cone-rod synaptic disorder (H02469)

[Functional classification]
- KEGG Orthology (KO) > Brite Hierarchies > Protein families: genetic information processing > Membrane trafficking
- Membrane trafficking > Exocytosis > Calcium ion-dependent exocytosis > Acrosomal exocytosis proteins
- Membrane trafficking > Exocytosis > Small GTPases and associated proteins > Rab associated proteins

[Genes in model organisms]
- Homo sapiens (human): RIMS2
- Mus musculus (house mouse): Rims2
- Drosophila melanogaster (fruit fly): Rim
- Caenorhabditis elegans (nematode): unc-10
- Rattus norvegicus (rat): Rims2
- Danio rerio (zebrafish): rims2b

[Cross-references]
- GO: 0017137

[References]
- Wang Y et al. Rim is a putative Rab3 effector in regulating synaptic-vesicle fusion. Nature 388:593-8 (1997) PMID:9252191
